MIR6501 (Homo sapiens): relations recorded in Comparative Toxicogenomics Database

MIR6501 is affected by chromium(6+) [PMID 35101437].